Type: protein
Organism: Homo sapiens

Targets:
[this protein] down-regulates AKT (protein family) by binding. PMID 11598301
[this protein] down-regulates AKT1 by binding. PMID 11598301

Regulator: THEM4
Identifier: Q5T1C6
Protein name: Acyl-coenzyme A thioesterase THEM4